Organism: Saccharomyces cerevisiae S288C
EC: 3.6.1.75, 3.1.3.106, 3.1.3.4
Location: Golgi apparatus membrane; Multi-pass membrane protein
General function: Involved in catalytic activity
Specific function: Catalyzes the dephosphorylation of diacylglycerol phosphate (DGPP) to phosphatidate (PA) and the subsequent dephosphorylation of PA to diacylglycerol (DAG). Together with DPP1, regulates intracellular DGPP and PA levels which are phospholipid molecules believed to play a signaling role in stress response. Can also use lysophosphatidic acid (LPA) as a substrate. Substrate preference is PA > DGPP > LPA

Reactions:
water + 1,2-diacylglycerol 3-diphosphate => LPA(16:0/0:0) + phosphate + hydron

Pathways:
Ether lipid metabolism (PW002492); Glycerophospholipid metabolism (PW002493); Sphingolipid metabolism (PW002479); Ether lipid metabolism (ec00565); Glycerolipid metabolism (ec00561); Glycerophospholipid metabolism (ec00564); Sphingolipid metabolism (ec00600)

Metabolites:
lysophosphatidic acid; hydron; water; phosphate; PA(18:1(9Z)/0:0)

Gene Ontology:
Component: cell part; membrane
Function: catalytic activity

References:
PMID 9169867, PMID 17322287, PMID 9603941, PMID 10685032, PMID 12786943, PMID 14562095, PMID 14562106

Protein: Lipid phosphate phosphatase 1 (LPP1, YDR503C, UniProt Q04396); also called Phosphatidate phosphatase